VPS25 (vacuolar protein sorting 25 homolog (S. cerevisiae))
Signalling relations curated in SPIKE. Organism: Homo sapiens.

Interacts with: SNF8 (Y2H) [PMID 16189514, 17145710]; APIP (Y2H) [PMID 16189514, 17145710]; RHOXF2 (Y2H) [PMID 16189514]